Pathway figure: Characterising Alzheimer's disease through integrative NMR- and LC-MS-based metabolomics
Paper: Characterising Alzheimer's disease through integrative NMR- and LC-MS-based metabolomics. Jonas Ellegaard Nielsen, et al. Metabol Open. 2021 Dec;12:100125. PMC8479251, F3

Caption: Dysregulated metabolic pathways related to AD pathology. Hexagonal nodes indicate altered metabolites in the study and circular nodes represent metabolites involved in the pathway not identified in the study. Color codes represent the log2 FC values, with red representing upregulated metabolites and blue representing downregulated metabolites. Mapped metabolites are based on KEGG IDs. (For interpretation of the references to color in this figure legend, the reader is referred to the Web version of this article.)
